RPF2: innate immunity interactions
Curated in InnateDB. Organism: Homo sapiens.

- APP physically associates with RPF2 (BXDC1) (physical association). protein array, PMID 21832049
- RNF2 (RING1B) physically associates with RPF2 (physical association). coimmunoprecipitation, epithelial cell, prostate gland, PMID 24457600